A compound

## Properties
- Formula: C11H21N
- Exact mass: 167.1674
- Mol weight: 167.2911

## Classification
- Anatomical Therapeutic Chemical (ATC) classification > C CARDIOVASCULAR SYSTEM > C02 ANTIHYPERTENSIVES > C02B ANTIADRENERGIC AGENTS, GANGLION-BLOCKING > C02BB Secondary and tertiary amines > C02BB01 this compound
- Drug groups > Cardiovascular agent > DG01695  Ganglion-blocking antiadrenergic > DG00252  this compound

The compound described above: Mecamylamine
KEGG compound C07511
Also called: Versamine

## Comment
- ATC code: C02BB01
- Drug group: DG00252

## Cross-references
- CAS: 60-40-2
- PubChem: 9714
- ChEBI: 6706
- NIKKAJI: J4.802J
